Potential molecular mechanisms of Ang II receptor inhibitor LCZ696 in PAH by regulating the ERK signaling pathway
Angiotensin II receptor blocker LCZ696 attenuates cardiac remodeling through the inhibition of the ERK signaling pathway in mice with pregnancy-associated cardiomyopathy. Yi Wang, et al. Cell Biosci. 2019;9:86. PMC6805527, F6

Potential molecular mechanisms of Ang II receptor inhibitor LCZ696 in PAH by regulating the ERK signaling pathway. In vivo and in vitro, LCZ676 reduces the expression of ANP, βMHC, TIMP2, Collagen I, Collagen III and TGF-β in cardiomyocytes by inhibiting ERK phosphorylation, thus diminishing cardiac hypertrophy and fibrosis, along with cardiomyocyte apoptosis, which ultimately attenuates cardiac remodeling in mice with PAH

Text mining of the figure suggests these Homo sapiens genes: TGFB1, TGFB2, TIMP2, MAPK1, MAPK3, TGFB3, NPPA
